Membrane Lipid Metabolism in Escherichia coli NA114
Subsystem of iECNA114_1301, a genome-scale metabolic model of Escherichia coli NA114. It holds 52 reactions and 15 genes.
The model file names no subsystems; reactions are grouped by the subsystem or pathway that their identifiers have in BiGG, VMH, KEGG or MetaCyc, so a group may be only a fragment of its pathway.

reaction | equation | compartment | EC | gene rule | PMID
Acyl-CoA dehydrogenase (butanoyl-CoA) | Butanoyl-CoA + FAD ⇌ Crotonoyl-CoA + FADH2 | cytosol | 1.3.99.3, 1.3.8.1, 1.3.99.-, 1.3.3.6, 1.3.8.7 | fadE | -
3-hydroxyacyl-CoA dehydratase (3-hydroxybutanoyl-CoA) | (S)-3-Hydroxybutanoyl-CoA ⇌ Crotonoyl-CoA + H2O | cytosol | 4.2.1.150, 4.2.1.17, 4.2.1.55 | fadB or ECNA114_2432 | -
Acyl-CoA dehydrogenase (hexanoyl-CoA) | FAD + Hexanoyl-CoA (n-C6:0CoA) ⇌ FADH2 + Trans-Hex-2-enoyl-CoA | cytosol | 1.3.99.3 | fadE | -
3-hydroxyacyl-CoA dehydratase (3-hydroxyhexanoyl-CoA) | (S)-3-Hydroxyhexanoyl-CoA ⇌ H2O + Trans-Hex-2-enoyl-CoA | cytosol | 4.2.1.17, 4.2.1.74 | fadB or ECNA114_2432 | -
Acyl-CoA dehydrogenase (octanoyl-CoA) | FAD + Octanoyl-CoA (n-C8:0CoA) ⇌ FADH2 + Trans-Oct-2-enoyl-CoA | cytosol | 1.3.99.3, 1.3.99.-, 1.3.3.6, 1.3.8.8, 1.3.8.7 | fadE | -
3-hydroxyacyl-CoA dehydratase (3-hydroxyoctanoyl-CoA) | (S)-3-Hydroxyoctanoyl-CoA ⇌ H2O + Trans-Oct-2-enoyl-CoA | cytosol | 4.2.1.17, 4.2.1.74 | fadB or ECNA114_2432 | -
Acyl-CoA dehydrogenase (decanoyl-CoA) | Decanoyl-CoA (n-C10:0CoA) + FAD ⇌ Trans-Dec-2-enoyl-CoA + FADH2 | cytosol | 1.3.99.3 | fadE | -
3-hydroxyacyl-CoA dehydratase (3-hydroxydecanoyl-CoA) | (S)-3-Hydroxydecanoyl-CoA ⇌ Trans-Dec-2-enoyl-CoA + H2O | cytosol | 4.2.1.17, 4.2.1.74 | fadB or ECNA114_2432 | -
Acyl-CoA dehydrogenase (dodecanoyl-CoA) | Dodecanoyl-CoA (n-C12:0CoA) + FAD ⇌ Trans-Dodec-2-enoyl-CoA + FADH2 | cytosol | 1.3.99.3, 1.3.99.-, 1.3.3.6, 1.3.8.8, 1.3.8.7 | fadE | -
3-hydroxyacyl-CoA dehydratase (3-hydroxydodecanoyl-CoA) | (S)-3-Hydroxydodecanoyl-CoA ⇌ Trans-Dodec-2-enoyl-CoA + H2O | cytosol | 4.2.1.17, 4.2.1.74 | fadB or ECNA114_2432 | -
Acyl-CoA dehydrogenase (tetradecanoyl-CoA) | FAD + Tetradecanoyl-CoA (n-C14:0CoA) ⇌ FADH2 + Trans-Tetradec-2-enoyl-CoA | cytosol | 1.3.99.3, 1.3.8.9, 1.3.99.-, 1.3.3.6, 1.3.8.8, 1.3.8.7 | fadE | -
3-cis-2-trans-enoyl-CoA isomerase | Tetradecenoyl-CoA (n-C14:1CoA) ⇌ Trans-Tetradec-2-enoyl-CoA | cytosol | 5.3.3.8 | fadB | -
3-hydroxyacyl-CoA dehydratase (3-hydroxytetradecanoyl-CoA) | (S)-3-Hydroxytetradecanoyl-CoA ⇌ H2O + Trans-Tetradec-2-enoyl-CoA | cytosol | 4.2.1.17, 4.2.1.74 | fadB or ECNA114_2432 | -
Acyl-CoA dehydrogenase (octadecanoyl-CoA) | FAD + Stearoyl-CoA (n-C18:0CoA) ⇌ FADH2 + Trans-Octadec-2-enoyl-CoA | cytosol | - | fadE | -
3-cis-2-trans-enoyl-CoA isomerase | Octadecenoyl-CoA (n-C18:1CoA) ⇌ Trans-Octadec-2-enoyl-CoA | cytosol | 5.3.3.8 | fadB | -
3-hydroxyacyl-CoA dehydratase (3-hydroxyoctadecanoyl-CoA) | (S)-3-Hydroxyoctadecanoyl-CoA ⇌ H2O + Trans-Octadec-2-enoyl-CoA | cytosol | 4.2.1.134, 4.2.1.17 | fadB or ECNA114_2432 | -
3-cis-2-trans-enoyl-CoA isomerase | Hexadecenoyl-CoA (n-C16:1CoA) ⇌ Trans-Hexadec-2-enoyl-CoA | cytosol | 5.3.3.8 | fadB | -
Acyl-CoA dehydrogenase (hexadecanoyl-CoA) | FAD + Palmitoyl-CoA (n-C16:0CoA) ⇌ FADH2 + Trans-Hexadec-2-enoyl-CoA | cytosol | 1.3.99.3, 1.3.8.9, 1.3.99.-, 1.3.3.6, 1.3.8.8, 1.3.8.7 | fadE | -
3-hydroxyacyl-CoA dehydratase (3-hydroxyhexadecanoyl-CoA) | (S)-3-Hydroxyhexadecanoyl-CoA ⇌ H2O + Trans-Hexadec-2-enoyl-CoA | cytosol | 4.2.1.17, 4.2.1.74 | fadB or ECNA114_2432 | -
3-cis-2-trans-enoyl-CoA isomerase | Octadecenoyl-CoA (n-C18:1CoA) → Trans-Octadec-2-enoyl-CoA | cytosol | 5.3.3.8 | fadB | -
3-cis-2-trans-enoyl-CoA isomerase | Hexadecenoyl-CoA (n-C16:1CoA) → Trans-Hexadec-2-enoyl-CoA | cytosol | 5.3.3.8 | fadB | -
3-cis-2-trans-enoyl-CoA isomerase | Tetradecenoyl-CoA (n-C14:1CoA) → Trans-Tetradec-2-enoyl-CoA | cytosol | 5.3.3.8 | fadB | -
Acetyl-CoA C-acetyltransferase | 2 Acetyl-CoA ⇌ Acetoacetyl-CoA + CoA | cytosol | 2.3.1.9 | atoB or ECNA114_2433 or fadA | -
3-hydroxyacyl-CoA dehydrogenase (acetoacetyl-CoA) | Acetoacetyl-CoA + H+ + NADH ⇌ (S)-3-Hydroxybutanoyl-CoA + NAD+ | cytosol | 1.1.1.35 | fadB or ECNA114_2432 | -
3-hydroxyacyl-CoA dehydrogenase (acetoacetyl-CoA) | (S)-3-Hydroxybutanoyl-CoA + NAD+ → Acetoacetyl-CoA + H+ + NADH | cytosol | 1.1.1.35 | fadB or ECNA114_2432 | -
Acetyl-CoA C-acyltransferase (butanoyl-CoA) (r) | Acetyl-CoA + Butanoyl-CoA ⇌ 3-Oxohexanoyl-CoA + CoA | cytosol | 2.3.1.9, 2.3.1.16 | ECNA114_2433 or fadA | -
3-hydroxyacyl-CoA dehydrogenase (3-oxohexanoyl-CoA) | 3-Oxohexanoyl-CoA + H+ + NADH ⇌ (S)-3-Hydroxyhexanoyl-CoA + NAD+ | cytosol | 1.1.1.35, 1.1.1.211 | fadB or ECNA114_2432 | -
3-hydroxyacyl-CoA dehydrogenase (3-oxohexanoyl-CoA) | (S)-3-Hydroxyhexanoyl-CoA + NAD+ → 3-Oxohexanoyl-CoA + H+ + NADH | cytosol | 1.1.1.35, 1.1.1.211 | fadB or ECNA114_2432 | -
Acetyl-CoA C-acyltransferase (hexanoyl-CoA) (r) | Acetyl-CoA + Hexanoyl-CoA (n-C6:0CoA) ⇌ 3-Oxooctanoyl-CoA + CoA | cytosol | 2.3.1.9 | ECNA114_2433 or fadA | -
3-hydroxyacyl-CoA dehydrogenase (3-oxooctanoyl-CoA) | 3-Oxooctanoyl-CoA + H+ + NADH ⇌ (S)-3-Hydroxyoctanoyl-CoA + NAD+ | cytosol | 1.1.1.35, 1.1.1.211 | fadB or ECNA114_2432 | -
3-hydroxyacyl-CoA dehydrogenase (3-oxooctanoyl-CoA) | (S)-3-Hydroxyoctanoyl-CoA + NAD+ → 3-Oxooctanoyl-CoA + H+ + NADH | cytosol | 1.1.1.35, 1.1.1.211 | ECNA114_2432 or fadB | -
Acetyl-CoA C-acyltransferase (octanoyl-CoA) (r) | Acetyl-CoA + Octanoyl-CoA (n-C8:0CoA) ⇌ 3-Oxodecanoyl-CoA + CoA | cytosol | 2.3.1.9, 2.3.1.16 | ECNA114_2433 or fadA | -
3-hydroxyacyl-CoA dehydrogenase (3-oxodecanoyl-CoA) | 3-Oxodecanoyl-CoA + H+ + NADH ⇌ (S)-3-Hydroxydecanoyl-CoA + NAD+ | cytosol | 1.1.1.35, 1.1.1.211 | fadB or ECNA114_2432 | -
3-hydroxyacyl-CoA dehydrogenase (3-oxodecanoyl-CoA) | (S)-3-Hydroxydecanoyl-CoA + NAD+ → 3-Oxodecanoyl-CoA + H+ + NADH | cytosol | 1.1.1.35, 1.1.1.211 | fadB or ECNA114_2432 | -
Acetyl-CoA C-acyltransferase (decanoyl-CoA) (r) | Acetyl-CoA + Decanoyl-CoA (n-C10:0CoA) ⇌ 3-Oxododecanoyl-CoA + CoA | cytosol | 2.3.1.9 | ECNA114_2433 or fadA | -
3-hydroxyacyl-CoA dehydrogenase (3-oxododecanoyl-CoA) | 3-Oxododecanoyl-CoA + H+ + NADH ⇌ (S)-3-Hydroxydodecanoyl-CoA + NAD+ | cytosol | 1.1.1.35, 1.1.1.211 | fadB or ECNA114_2432 | -
3-hydroxyacyl-CoA dehydrogenase (3-oxododecanoyl-CoA) | (S)-3-Hydroxydodecanoyl-CoA + NAD+ → 3-Oxododecanoyl-CoA + H+ + NADH | cytosol | 1.1.1.35, 1.1.1.211 | fadB or ECNA114_2432 | -
Acetyl-CoA C-acyltransferase (dodecanoyl-CoA) (r) | Acetyl-CoA + Dodecanoyl-CoA (n-C12:0CoA) ⇌ 3-Oxotetradecanoyl-CoA + CoA | cytosol | 2.3.1.9, 2.3.1.16 | ECNA114_2433 or fadA | -
3-hydroxyacyl-CoA dehydrogenase (3-oxotetradecanoyl-CoA) | 3-Oxotetradecanoyl-CoA + H+ + NADH ⇌ (S)-3-Hydroxytetradecanoyl-CoA + NAD+ | cytosol | 1.1.1.35, 1.1.1.211 | fadB or ECNA114_2432 | -
3-hydroxyacyl-CoA dehydrogenase (3-oxotetradecanoyl-CoA) | (S)-3-Hydroxytetradecanoyl-CoA + NAD+ → 3-Oxotetradecanoyl-CoA + H+ + NADH | cytosol | 1.1.1.35, 1.1.1.211 | fadB or ECNA114_2432 | -
Acetyl-CoA C-acyltransferase (tetradecanoyl-CoA) (r) | Acetyl-CoA + Tetradecanoyl-CoA (n-C14:0CoA) ⇌ 3-Oxohexadecanoyl-CoA + CoA | cytosol | 2.3.1.9, 2.3.1.16, 2.3.1.155 | ECNA114_2433 or fadA | -
3-hydroxyacyl-CoA dehydrogenase (3-oxohexadecanoyl-CoA) | 3-Oxohexadecanoyl-CoA + H+ + NADH ⇌ (S)-3-Hydroxyhexadecanoyl-CoA + NAD+ | cytosol | 1.1.1.35, 1.1.1.211 | fadB or ECNA114_2432 | -
3-hydroxyacyl-CoA dehydrogenase (3-oxohexadecanoyl-CoA) | (S)-3-Hydroxyhexadecanoyl-CoA + NAD+ → 3-Oxohexadecanoyl-CoA + H+ + NADH | cytosol | 1.1.1.35, 1.1.1.211 | fadB or ECNA114_2432 | -
Acetyl-CoA acyltransferase (hexadecanoyl-CoA), (r) | 3-Oxooctadecanoyl-CoA + CoA ⇌ Acetyl-CoA + Palmitoyl-CoA (n-C16:0CoA) | cytosol | - | ECNA114_2433 or fadA | -
Acetyl-CoA carboxylase | Acetyl-CoA + ATP + Bicarbonate → ADP + H+ + Malonyl CoA + Phosphate | cytosol | 6.4.1.2 | accA and accD and accB and accC | -
Malonyl-CoA-ACP transacylase | Acyl carrier protein + Malonyl CoA ⇌ CoA + Malonyl-[acyl-carrier protein] | cytosol | 2.3.1.85, 2.3.1.86, 2.3.1.0, 2.3.1.39, 2.3.1.- | acpP and fabD | -
Beta-ketoacyl-ACP synthase | Acetyl-ACP + H+ + Malonyl-[acyl-carrier protein] → Acyl carrier protein + Acetoacetyl-ACP + CO2 | cytosol | 2.3.1.180, 2.3.1.85, 2.3.1.86, 2.3.1.179, 2.3.1.-, 2.3.1.41 | fabB or fabF | -
Acetyl-CoA ACP transacylase | Acyl carrier protein + Acetyl-CoA ⇌ Acetyl-ACP + CoA | cytosol | 2.3.1.180, 2.3.1.85, 2.3.1.86, 2.3.1.179, 2.3.1.-, 2.3.1.38, 2.3.1.41 | acpP and fabH | -
Beta-ketoacyl-ACP synthase (2) | Acetyl-CoA + H+ + Malonyl-[acyl-carrier protein] → Acetoacetyl-ACP + CO2 + CoA | cytosol | 2.3.1.180 | fabH | -
Malonyl-ACP decarboxylase | H+ + Malonyl-[acyl-carrier protein] → Acetyl-ACP + CO2 | cytosol | 4.1.1.87 | fabB | -
3-hydroxyacyl-CoA dehydrogenase (3-oxooctadecanoyl-CoA), peroxisomal | 3-Oxooctadecanoyl-CoA + H+ + NADH ⇌ (S)-3-Hydroxyoctadecanoyl-CoA + NAD+ | cytosol | 1.1.1.35 | fadB or ECNA114_2432 | -
3-hydroxyacyl-CoA dehydrogenase (3-oxooctadecanoyl-CoA) | (S)-3-Hydroxyoctadecanoyl-CoA + NAD+ → 3-Oxooctadecanoyl-CoA + H+ + NADH | cytosol | 1.1.1.35 | fadB or ECNA114_2432 | -

Genes: atoB, ECNA114_2433, fadA, accA, accD, accB, accC, fadE, acpP, fabH, fadB, ECNA114_2432, fabB, fabF, fabD